Regulation ofsome key oncoproteins and tumor suppressors on glycolysis and PPP
Regulation of the pentose phosphate pathway in cancer. Peng Jiang, et al. Protein Cell. 2014 Aug;5(8):592-602. PMC4112277, Figure 2

Regulation ofsome key oncoproteins and tumor suppressors on glycolysis and PPP. Tumor proteins, including PI3K and K-rasG12D that are often activated in cancers, positively regulate glycolysis and PPP. Consistently, inactivation of tumor suppressors such as p53, PTEN or AMPK leads to enhancement of both glycolysis and PPP flux and supports cell proliferation. PI3K, phosphoinositide 3-kinase; AMPK, AMP-activated protein kinase; PTEN, phosphatase and tensin homologue; mTORC1, mTOR complex 1
